Glutamate metabolism in Acetobacter fabarum
Subsystem of Ankrah2021 - Genome scale metabolic model of Drosophila gut microbe Acetobacter fabarum (BioModels MODEL2002040002), a genome-scale metabolic model of Acetobacter fabarum. It holds 3 reactions and 6 genes.

1. 4-aminobutyrate transaminase (ABTA), EC 2.6.1.19
   4-Aminobutanoate + 2-Oxoglutarate → L-Glutamate + Succinic semialdehyde  (cytoplasm)
   Genes: HK20_08145

2. Glutamate racemase (GLUR), EC 5.1.1.3
   L-Glutamate ⇌ D-Glutamate  (cytoplasm)
   Genes: HK20_00755 or HK20_02215

3. Succinate-semialdehyde dehydrogenase (NAD) (SSALx), EC 1.2.1.24, 1.2.1.16
   H2O + NAD+ + Succinic semialdehyde → 2 H+ + NADH + Succinate  (cytoplasm)
   Genes: HK20_07235 or HK20_04150 or HK20_05680

Genes: HK20_00755, HK20_02215, HK20_08145, HK20_07235, HK20_04150, HK20_05680